A lipid-related gene of Mus musculus (LIPID MAPS Proteome Database).

EC Number: 3.1.3.57
Catalytic Activity: 1D-myo-inositol 1,4-bisphosphate + H(2)O = 1D- myo-inositol 4-phosphate + phosphate.
Cofactor: Name=Mg(2+); Xref=ChEBI:CHEBI:18420;
Enzyme Regulation: Inhibited by Li(+). {ECO:0000250}.
Pathway: Signal transduction; phosphatidylinositol signaling pathway.
Similarity: Belongs to the inositol monophosphatase family. {ECO:0000305}.
Subunit: Monomer. {ECO:0000250}.
KEGG pathways: Inositol phosphate metabolism; Metabolic pathways
Reactome pathways: Synthesis of IP2, IP, and Ins in the cytosol
GO function: inositol-1,4-bisphosphate 1-phosphatase activity (IEA); metal ion binding (IEA)
GO process: phosphatidylinositol phosphorylation (IEA)
Domains: Inositol monophosphatase, conserved site; Inositol monophosphatase, metal-binding site; Inositol_monophosphatase

Together, these records describe Inpp1, inositol polyphosphate-1-phosphatase (Mus musculus).